Regulon: SO3393 regulon
Species: Shewanella denitrificans OS217
Database: RegPrecise 3
Biological process: Drug resistance
Regulator family: TetR
Regulator locus tag: Sden_1229
Regulog: SO3393 - Shewanellaceae
Regulator type: Transcription factor
Regulation mode: repressor
Size: 2 genes in 2 operons
Method: comparative genomics reconstruction; positions are relative to the first gene's start codon

Regulated operons:
Operon SO3392
  Sites: ACTTGAATGAATGTTCAAAT at -59 (score 5); TCTTGAATGCACATTCAAGA at -32 (score 7.2)
  SO3392 (Sden_1230): NADH-dependent flavin oxidoreductase, Oye family
Operon SO3393
  Sites: TCTTGAATGTGCATTCAAGA at 14 (score 7.2); ATTTGAACATTCATTCAAGT at 41 (score 5)
  SO3393 (Sden_1229): Transcriptional regulator, TetR family
